Acetaminophen (part 19 of 20)
Mus musculus, Comparative Toxicogenomics Database, MeSH D000082

- [NQO1 gene mutant form results in increased susceptibility to Acetaminophen] which results in increased mitochondrial depolarization, in Liver, Hepatocytes (PMID 25224400)
- P2RX1 protein affects the reaction [Acetaminophen results in increased mitochondrial depolarization], in Hepatocytes, Mitochondria (PMID 37046119)
- PDK4 protein affects the reaction [Acetaminophen results in increased mitochondrial depolarization], in Hepatocytes, Cells, Cultured (PMID 31809757)
- Acetaminophen results in decreased mitochondrial DNA replication, in Liver, Mitochondria (PMID 28827156, 33271250)
- Acetaminophen results in decreased mitochondrial DNA replication, in Plasma, Mitochondria (PMID 37046119)
- coenzyme Q10 inhibits the reaction [Acetaminophen results in decreased mitochondrial DNA replication], in Liver, Mitochondria (PMID 33271250)
- P2RX1 protein affects the reaction [Acetaminophen results in decreased mitochondrial DNA replication], in Plasma, Mitochondria (PMID 37046119)
- vadimezan affects the reaction [P2RX1 protein affects the reaction [Acetaminophen results in decreased mitochondrial DNA replication]], in Plasma, Mitochondria (PMID 37046119)
- Acetaminophen results in decreased mitochondrial electron transport, ubiquinol to cytochrome c, in Hepatocytes, Mitochondria (PMID 33290831)
- [Acetaminophen results in decreased mitochondrial electron transport, ubiquinol to cytochrome c] which results in increased chemical synthesis of Hydrogen Peroxide, in Hepatocytes, Mitochondria (PMID 33290831)
- [Acetaminophen results in decreased mitochondrial electron transport, ubiquinol to cytochrome c] which results in increased chemical synthesis of Superoxides, in Hepatocytes, Mitochondria (PMID 33290831)
- Acetaminophen results in increased mitochondrial fission, in Liver, Mitochondria (PMID 35713544)
- [[Acetaminophen results in increased negative regulation of mitochondrial membrane potential] which affects mitochondrion morphogenesis] which results in increased mitochondrial fission, in Hepatocytes, Mitochondria, Liver, Mitochondrial Membranes (PMID 33432343)
- [Acetaminophen affects regulation of mitochondrial membrane potential] which affects mitochondrion morphogenesis, in Hepatocytes, Mitochondria, Liver, Mitochondrial Membranes (PMID 33432343)
- Acetaminophen affects mitochondrion organization, in Liver, Cell Line, Transformed, Mitochondria (PMID 34390818)
- Acetaminophen results in decreased mitochondrion organization, in Liver, Mitochondria (PMID 35713544)
- Acetaminophen results in decreased mitochondrion organization, in Placenta, Endothelial Cells, Mitochondria (PMID 39032760)
- Acetaminophen results in increased mitochondrion organization, in Liver (PMID 28827156)
- acetylleucyl-leucyl-norleucinal inhibits the reaction [Acetaminophen results in decreased mitochondrion organization], in Liver, Mitochondria (PMID 35713544)
- calpeptin inhibits the reaction [Acetaminophen results in decreased mitochondrion organization], in Liver, Mitochondria (PMID 35713544)
- CAT protein affects the reaction [Acetaminophen affects mitochondrion organization], in Liver, Cell Line, Transformed, Mitochondria (PMID 34390818)
- Acetaminophen results in decreased NADH dehydrogenase (ubiquinone) activity, in Liver, Mitochondria (PMID 28827156, 33271250)
- coenzyme Q10 inhibits the reaction [Acetaminophen results in decreased NADH dehydrogenase (ubiquinone) activity], in Liver, Mitochondria (PMID 33271250)
- Acetaminophen affects NAD metabolic process, in Liver (PMID 33949241)
- [Acetaminophen affects NAD metabolic process] which results in decreased abundance of NAD, in Liver (PMID 33949241)
- Niacinamide inhibits the reaction [[Acetaminophen affects NAD metabolic process] which results in decreased abundance of NAD], in Liver (PMID 33949241)
- (4-(((2-(3-fluoro-4-(trifluoromethyl)phenyl)-4-methyl-1,3-thiazol-5-yl)methyl)sulfanyl)-2-methylphenoxy)acetic acid inhibits the reaction [Acetaminophen results in increased necrotic cell death], in Hepatocytes (PMID 39617257)
- Acetaminophen results in increased necrotic cell death, in Liver (PMID 28123000, 28435131, 28827156)
- Acetaminophen results in increased necrotic cell death, in Hepatocytes (PMID 29174983, 33021112, 34724096)
- Acetaminophen results in increased necrotic cell death, in Liver, Hepatocytes (PMID 30273691)
- [Acetaminophen results in increased necrotic cell death] which results in increased expression of CXCR2 protein, in Hepatocytes (PMID 34724096)
- [Acetaminophen results in increased necrotic cell death] which results in increased expression of PCNA protein, in Hepatocytes (PMID 34724096)
- [Acetylcysteine co-treated with Canertinib] inhibits the reaction [Acetaminophen results in increased necrotic cell death], in Liver (PMID 28123000)
- Acetylcysteine inhibits the reaction [Acetaminophen results in increased necrotic cell death], in Liver (PMID 28435131, 37458150, 37598316)
- acetylleucyl-leucyl-norleucinal inhibits the reaction [Acetaminophen results in increased necrotic cell death], in Liver (PMID 35713544)
- allicin affects the reaction [Acetaminophen results in increased necrotic cell death], in Liver (PMID 32040233)
- Betaine inhibits the reaction [Acetaminophen results in increased necrotic cell death], in Liver (PMID 32081044)
- calpeptin inhibits the reaction [Acetaminophen results in increased necrotic cell death], in Liver (PMID 35713544)
- CAT protein affects the reaction [Acetaminophen results in increased necrotic cell death], in Liver (PMID 34390818)
- Chloroquine inhibits the reaction [coenzyme Q10 inhibits the reaction [Acetaminophen results in increased necrotic cell death]], in Liver (PMID 33271250)
- Chloroquine promotes the reaction [Acetaminophen results in increased necrotic cell death], in Liver (PMID 33271250)
- Clodronic Acid promotes the reaction [Acetaminophen results in increased necrotic cell death], in Hepatocytes (PMID 34724096)
- coenzyme Q10 inhibits the reaction [Acetaminophen results in increased necrotic cell death], in Liver (PMID 33271250)
- [coomassie Brilliant Blue co-treated with celastrol] inhibits the reaction [Acetaminophen results in increased necrotic cell death], in Liver (PMID 28435131)
- [DUSP1 protein affects the susceptibility to Acetaminophen] which affects necrotic cell death, in Liver (PMID 22623522)
- Farnesol inhibits the reaction [Acetaminophen results in increased necrotic cell death], in Liver (PMID 37458150)
- Fomepizole inhibits the reaction [Acetaminophen results in increased necrotic cell death], in Liver (PMID 29739258, 38551724)
- [IL33 protein affects the susceptibility to Acetaminophen] which affects necrotic cell death, in Liver (PMID 33887374)
- Irbesartan inhibits the reaction [Acetaminophen results in increased necrotic cell death], in Liver (PMID 31967706)
- leupeptin promotes the reaction [Acetaminophen results in increased necrotic cell death], in Liver (PMID 33458793)
- necrostatin-1 inhibits the reaction [Acetaminophen results in increased necrotic cell death], in Hepatocytes (PMID 33021112)
- Niacinamide inhibits the reaction [Acetaminophen results in increased necrotic cell death], in Liver (PMID 33949241)
- OGT gene mutant form inhibits the reaction [Acetaminophen results in increased necrotic cell death], in Liver (PMID 29325178)
- P2RX1 protein affects the reaction [Acetaminophen results in increased necrotic cell death], in Liver (PMID 37046119)
- PDK4 protein affects the reaction [Acetaminophen results in increased necrotic cell death], in Liver (PMID 31809757)
- pirfenidone inhibits the reaction [Acetaminophen results in increased necrotic cell death], in Hepatocytes (PMID 34890640)
- RWJ 800088 inhibits the reaction [Acetaminophen results in increased necrotic cell death], in Liver (PMID 38551724)
- SB 225002 promotes the reaction [Acetaminophen results in increased necrotic cell death], in Hepatocytes (PMID 34724096)
- sodium boranocarbonate inhibits the reaction [Acetaminophen results in increased necrotic cell death], in Liver, Hepatocytes (PMID 30273691)
- SRT1720 inhibits the reaction [Acetaminophen results in increased necrotic cell death], in Liver (PMID 28827156)
- sulforaphane inhibits the reaction [Acetaminophen results in increased necrotic cell death], in Liver (PMID 37598316)
- thiamet G promotes the reaction [Acetaminophen results in increased necrotic cell death], in Liver (PMID 29325178)
- vadimezan affects the reaction [P2RX1 protein affects the reaction [Acetaminophen results in increased necrotic cell death]], in Liver (PMID 37046119)
- Acetaminophen results in increased negative regulation of bone mineralization involved in bone maturation, in Femur (PMID 37741353)
- Acetaminophen results in increased negative regulation of cell cycle phase transition, in Liver, Hepatocytes (PMID 38614205)
- Acetaminophen results in increased negative regulation of cell population proliferation, in Liver, Hepatocytes, Cells, Cultured (PMID 34401974)
- Acetaminophen results in increased negative regulation of cell population proliferation, in Hepatocytes, Cell Line, Tumor (PMID 34401974)
- Acetaminophen results in increased negative regulation of cell population proliferation, in Embryo, Mammalian, Ovary (PMID 38657942)
- Deferoxamine inhibits the reaction [Acetaminophen results in increased negative regulation of cell population proliferation], in Liver, Hepatocytes, Cells, Cultured (PMID 34401974)
- ferrostatin-1 inhibits the reaction [Acetaminophen results in increased negative regulation of cell population proliferation], in Liver, Hepatocytes, Cells, Cultured (PMID 34401974)
- Membrane Transport Modulators inhibits the reaction [Acetaminophen results in increased negative regulation of cell population proliferation], in Liver, Hepatocytes, Cells, Cultured (PMID 34401974)
- SMPD1 protein inhibits the reaction [Acetaminophen results in increased negative regulation of cell population proliferation], in Hepatocytes, Cell Line, Tumor (PMID 34401974)
- TAZ protein inhibits the reaction [Acetaminophen results in increased negative regulation of cell population proliferation], in Hepatocytes, Cell Line, Tumor (PMID 34401974)
- Acetaminophen results in increased negative regulation of estradiol secretion, in Embryo, Mammalian, Blood, Serum (PMID 38657942)
- Acetaminophen results in increased negative regulation of glutathione biosynthetic process, in Liver (PMID 39947258)
- SLC10A1 protein promotes the reaction [Acetaminophen results in increased negative regulation of glutathione biosynthetic process], in Liver (PMID 39947258)
- Acetaminophen results in increased negative regulation of glutathione peroxidase activity, in Liver (PMID 34078832)
- fasudil inhibits the reaction [Acetaminophen results in increased negative regulation of glutathione peroxidase activity], in Liver (PMID 34078832)
- [Acetaminophen results in increased regulation of macrophage activation] which results in decreased negative regulation of inflammatory response, in Liver, Kupffer Cells (PMID 35292334)
- BAY 60-6583 inhibits the reaction [[Acetaminophen results in increased regulation of macrophage activation] which results in decreased negative regulation of inflammatory response], in Liver, Kupffer Cells (PMID 35292334)
- Acetaminophen results in increased negative regulation of macrophage chemotaxis, in Liver, Kupffer Cells (PMID 35292334)
- BAY 60-6583 inhibits the reaction [Acetaminophen results in increased negative regulation of macrophage chemotaxis], in Liver, Kupffer Cells (PMID 35292334)
- Acetaminophen results in increased negative regulation of mitochondrial membrane potential, in Hepatocytes, Cell Line, Tumor, Mitochondria (PMID 34401974)
- ferrostatin-1 inhibits the reaction [Acetaminophen results in increased negative regulation of mitochondrial membrane potential], in Hepatocytes, Cell Line, Tumor, Mitochondria (PMID 34401974)
- Membrane Transport Modulators inhibits the reaction [Acetaminophen results in increased negative regulation of mitochondrial membrane potential], in Hepatocytes, Cell Line, Tumor, Mitochondria (PMID 34401974)
- Acetaminophen results in increased negative regulation of oocyte development, in Embryo, Mammalian, Oocytes (PMID 38657942)
- Acetaminophen results in increased negative regulation of osteoclast development, in Femur (PMID 37741353)
- Acetaminophen results in increased negative regulation of protein kinase B signaling, in Liver (PMID 29697884)
- lophirone B inhibits the reaction [Acetaminophen results in increased negative regulation of protein kinase B signaling], in Liver (PMID 29697884)
- lophirone C inhibits the reaction [Acetaminophen results in increased negative regulation of protein kinase B signaling], in Liver (PMID 29697884)
- Acetaminophen results in increased negative regulation of protein targeting to mitochondrion, in Liver (PMID 27002509)
- [Acetaminophen results in increased negative regulation of protein targeting to mitochondrion] which affects the localization of AIFM1 protein, in Liver (PMID 27002509)
- [Acetaminophen results in increased negative regulation of protein targeting to mitochondrion] which affects the localization of DIABLO protein, in Liver (PMID 27002509)
- MitoTEMPO inhibits the reaction [Acetaminophen results in increased negative regulation of protein targeting to mitochondrion], in Liver (PMID 27002509)
- MitoTEMPO inhibits the reaction [[Acetaminophen results in increased negative regulation of protein targeting to mitochondrion] which affects the localization of AIFM1 protein], in Liver (PMID 27002509)
- MitoTEMPO inhibits the reaction [[Acetaminophen results in increased negative regulation of protein targeting to mitochondrion] which affects the localization of DIABLO protein], in Liver (PMID 27002509)
- Acetaminophen results in increased negative regulation of superoxide dismutase activity, in Liver (PMID 29697884, 34078832, 35179299)
- fasudil inhibits the reaction [Acetaminophen results in increased negative regulation of superoxide dismutase activity], in Liver (PMID 34078832)
- lophirone B inhibits the reaction [Acetaminophen results in increased negative regulation of superoxide dismutase activity], in Liver (PMID 29697884)
- lophirone C inhibits the reaction [Acetaminophen results in increased negative regulation of superoxide dismutase activity], in Liver (PMID 29697884)
- magnolin inhibits the reaction [Acetaminophen results in increased negative regulation of superoxide dismutase activity], in Liver (PMID 39952301)
- naringin inhibits the reaction [Acetaminophen results in increased negative regulation of superoxide dismutase activity], in Liver (PMID 35179299)
- Acetaminophen results in increased negative regulation of transferase activity, in Liver (PMID 34078832)
- fasudil inhibits the reaction [Acetaminophen results in increased negative regulation of transferase activity], in Liver (PMID 34078832)
- Acetaminophen results in increased neutrophil extravasation, in Liver (PMID 20933533, 36928416)
- CXCL2 protein promotes the reaction [Acetaminophen results in increased neutrophil extravasation], in Liver (PMID 36928416)
- Estradiol inhibits the reaction [Acetaminophen results in increased neutrophil extravasation], in Liver (PMID 20933533)
- Acetaminophen results in increased neutrophil migration, in Liver (PMID 31697998, 37046119)
- amlexanox inhibits the reaction [Acetaminophen results in increased neutrophil migration], in Liver (PMID 31697998)
- [IL33 protein affects the susceptibility to Acetaminophen] which affects neutrophil migration, in Liver (PMID 33887374)
- P2RX1 protein affects the reaction [Acetaminophen results in increased neutrophil migration], in Liver (PMID 37046119)
- vadimezan affects the reaction [P2RX1 protein affects the reaction [Acetaminophen results in increased neutrophil migration]], in Liver (PMID 37046119)
- Acetaminophen results in increased nitrate metabolic process, in Liver (PMID 26265018)
- [Acetaminophen results in increased nitrate metabolic process] which results in increased abundance of Nitrites, in Liver (PMID 26265018)
- Acetylcarnitine inhibits the reaction [[Acetaminophen results in increased nitrate metabolic process] which results in increased abundance of Nitrites], in Liver (PMID 26265018)
- Acetaminophen results in increased nitric oxide biosynthetic process, in Liver (PMID 27900802, 28435131)
- carfilzomib inhibits the reaction [Acetaminophen results in increased nitric oxide biosynthetic process], in Liver (PMID 27900802)
- [celastrol co-treated with coomassie Brilliant Blue] inhibits the reaction [Acetaminophen results in increased nitric oxide biosynthetic process], in Liver (PMID 28435131)
- celastrol inhibits the reaction [Acetaminophen results in increased nitric oxide biosynthetic process], in Liver (PMID 28435131)
- coomassie Brilliant Blue inhibits the reaction [Acetaminophen results in increased nitric oxide biosynthetic process], in Liver (PMID 28435131)
- Acetaminophen affects nitric oxide metabolic process, in Liver (PMID 31967706)
- [Acetaminophen affects nitric oxide metabolic process] which results in increased abundance of Nitric Oxide, in Liver (PMID 31967706)
- Irbesartan inhibits the reaction [[Acetaminophen affects nitric oxide metabolic process] which results in increased abundance of Nitric Oxide], in Liver (PMID 31967706)
- Acetaminophen results in increased oncosis, in Hepatocytes (PMID 25499718)
- [CBS gene mutant form results in increased susceptibility to Acetaminophen] which results in increased oncosis, in Hepatocytes (PMID 25499718)
- [CTH gene mutant form results in increased susceptibility to Acetaminophen] which results in increased oncosis, in Hepatocytes (PMID 25499718)
- Acetaminophen affects ossification involved in bone maturation, in Femur (PMID 37741353)
- Acetaminophen results in decreased ovarian follicle development, in Ovary (PMID 26732887)
- Acetaminophen results in increased peptidyl-cysteine modification, in Liver (PMID 27002509, 29325178)
- [Acetaminophen results in increased peptidyl-cysteine modification] which results in increased abundance of acetaminophen-cysteine conjugate, in Liver (PMID 27002509, 29325178)
- OGT gene mutant form inhibits the reaction [[Acetaminophen results in increased peptidyl-cysteine modification] which results in increased abundance of acetaminophen-cysteine conjugate], in Liver (PMID 29325178)
- [Acetaminophen results in increased chemical synthesis of Peroxynitrous Acid] which results in increased peptidyl-tyrosine modification, in Liver (PMID 27002509)
- MitoTEMPO inhibits the reaction [[Acetaminophen results in increased chemical synthesis of Peroxynitrous Acid] which results in increased peptidyl-tyrosine modification], in Liver (PMID 27002509)
- TEMPO inhibits the reaction [[Acetaminophen results in increased chemical synthesis of Peroxynitrous Acid] which results in increased peptidyl-tyrosine modification], in Liver (PMID 27002509)
- Acetaminophen results in decreased placenta development, in Placenta (PMID 39032760)
- 3-(4-hydroxyphenyl)-4,5-dihydro-5-isoxazoleacetic acid methyl ester inhibits the reaction [Acetaminophen results in increased positive regulation of apoptotic DNA fragmentation], in Liver (PMID 33370591)
- Acetaminophen results in increased positive regulation of apoptotic DNA fragmentation, in Liver (PMID 27002509, 33370591, 35292334)
- Acetaminophen results in increased positive regulation of apoptotic DNA fragmentation, in Liver, Hepatocytes (PMID 34401974)
- BAY 60-6583 inhibits the reaction [Acetaminophen results in increased positive regulation of apoptotic DNA fragmentation], in Liver (PMID 35292334)
- Membrane Transport Modulators inhibits the reaction [Acetaminophen results in increased positive regulation of apoptotic DNA fragmentation], in Liver, Hepatocytes (PMID 34401974)
- MitoTEMPO inhibits the reaction [Acetaminophen results in increased positive regulation of apoptotic DNA fragmentation], in Liver (PMID 27002509)
- TEMPO inhibits the reaction [Acetaminophen results in increased positive regulation of apoptotic DNA fragmentation], in Liver (PMID 27002509)
- Acetaminophen results in increased positive regulation of apoptotic process, in Liver, Hepatocytes (PMID 25818464)
- Acetaminophen results in increased positive regulation of apoptotic process (PMID 35179299)
- Acetaminophen results in increased positive regulation of apoptotic process, in Liver (PMID 35166444)
- Acetaminophen results in increased positive regulation of apoptotic process, in Kidney, Kidney Tubules, Proximal (PMID 38042273)
- acetyl-aspartyl-glutamyl-valyl-aspartal inhibits the reaction [Acetaminophen results in increased positive regulation of apoptotic process], in Kidney, Kidney Tubules, Proximal (PMID 38042273)
- Fomepizole inhibits the reaction [Acetaminophen results in increased positive regulation of apoptotic process], in Kidney, Kidney Tubules, Proximal (PMID 38042273)
- naringin inhibits the reaction [Acetaminophen results in increased positive regulation of apoptotic process] (PMID 35179299)
- naringin inhibits the reaction [Acetaminophen results in increased positive regulation of apoptotic process], in Liver (PMID 35166444)
- sulforaphane inhibits the reaction [Acetaminophen results in increased positive regulation of apoptotic process], in Liver, Hepatocytes (PMID 25818464)
- MIR21 gene mutant form promotes the reaction [Acetaminophen results in increased positive regulation of autophagy], in Hepatocytes, Cells, Cultured (PMID 38180883)
- [[MIR21 gene mutant form results in increased expression of PPARG protein] which results in increased positive regulation of autophagy] which results in decreased susceptibility to Acetaminophen, in Hepatocytes, Cells, Cultured (PMID 38180883)
- [cobra venom factor co-treated with Acetaminophen] affects positive regulation of cell cycle, in Liver (PMID 22319198)
- 4-(4-(3-(pyridin-2-yl)-1H-pyrazol-4-yl)pyridin-2-yl)-N-(tetrahydro-2H-pyran-4-yl)benzamide inhibits the reaction [Acetaminophen results in increased positive regulation of cell death], in Liver, Hepatocytes (PMID 31132129)
- Acetaminophen results in increased positive regulation of cell death, in Liver (PMID 27866976)
- Acetaminophen results in increased positive regulation of cell death, in Liver, Hepatocytes (PMID 31132129)
- Rosiglitazone inhibits the reaction [Acetaminophen results in increased positive regulation of cell death], in Liver (PMID 27866976)
- Acetaminophen results in increased positive regulation of cell population proliferation, in Liver, Hepatocytes (PMID 38614205)
- Acetaminophen results in increased positive regulation of cellular extravasation, in Leukocytes, Liver (PMID 29355602)
- andrographolide inhibits the reaction [Acetaminophen results in increased positive regulation of cellular extravasation], in Leukocytes, Liver (PMID 29355602)
- NFE2L2 gene mutant form promotes the reaction [Acetaminophen results in increased positive regulation of cellular extravasation], in Liver, Leukocytes (PMID 29355602)
- Acetaminophen affects positive regulation of cellular response to oxidative stress (PMID 23333575)
- Genistein inhibits the reaction [Acetaminophen affects positive regulation of cellular response to oxidative stress] (PMID 23333575)
- Acetaminophen results in increased positive regulation of collagen biosynthetic process, in Liver (PMID 29355602)
- andrographolide inhibits the reaction [Acetaminophen results in increased positive regulation of collagen biosynthetic process], in Liver (PMID 29355602)
- NFE2L2 gene mutant form inhibits the reaction [andrographolide inhibits the reaction [Acetaminophen results in increased positive regulation of collagen biosynthetic process]], in Liver (PMID 29355602)
- NFE2L2 gene mutant form promotes the reaction [Acetaminophen results in increased positive regulation of collagen biosynthetic process], in Liver (PMID 29355602)
- Acetaminophen results in increased positive regulation of DNA catabolic process, in Liver (PMID 27161652)
- Biflavonoids inhibits the reaction [Acetaminophen results in increased positive regulation of DNA catabolic process], in Liver (PMID 27161652)
- Acetaminophen results in decreased positive regulation of glucose metabolic process, in Liver (PMID 27161652)
- Biflavonoids inhibits the reaction [Acetaminophen results in decreased positive regulation of glucose metabolic process], in Liver (PMID 27161652)
- Acetaminophen results in decreased positive regulation of glutathione biosynthetic process, in Liver, Hepatocytes (PMID 25818464)
- sulforaphane inhibits the reaction [Acetaminophen results in decreased positive regulation of glutathione biosynthetic process], in Liver, Hepatocytes (PMID 25818464)
- Acetaminophen results in decreased positive regulation of glutathione peroxidase activity, in Liver (PMID 26265018, 27161652, 27866976)
- Acetylcarnitine inhibits the reaction [Acetaminophen results in decreased positive regulation of glutathione peroxidase activity], in Liver (PMID 26265018)
- Biflavonoids inhibits the reaction [Acetaminophen results in decreased positive regulation of glutathione peroxidase activity], in Liver (PMID 27161652)
- Rosiglitazone inhibits the reaction [Acetaminophen results in decreased positive regulation of glutathione peroxidase activity], in Liver (PMID 27866976)
- Acetaminophen results in increased positive regulation of hepatic stellate cell activation, in Liver (PMID 29355602)
- andrographolide inhibits the reaction [Acetaminophen results in increased positive regulation of hepatic stellate cell activation], in Liver (PMID 29355602)
- NFE2L2 gene mutant form inhibits the reaction [andrographolide inhibits the reaction [Acetaminophen results in increased positive regulation of hepatic stellate cell activation]], in Liver, Hepatic Stellate Cells (PMID 29355602)
- NFE2L2 gene mutant form promotes the reaction [Acetaminophen results in increased positive regulation of hepatic stellate cell activation], in Liver, Hepatic Stellate Cells (PMID 29355602)
- Acetaminophen results in increased positive regulation of hydrogen peroxide biosynthetic process, in Liver (PMID 39947258)
- SLC10A1 protein promotes the reaction [Acetaminophen results in increased positive regulation of hydrogen peroxide biosynthetic process], in Liver (PMID 39947258)
- Acetaminophen results in increased positive regulation of inflammatory response, in Kidney (PMID 30099449)
- Acetaminophen results in increased positive regulation of inflammatory response, in Liver (PMID 39947258)
- [Acetaminophen results in increased regulation of macrophage activation] which results in increased positive regulation of inflammatory response, in Liver, Kupffer Cells (PMID 35292334)
- BAY 60-6583 inhibits the reaction [[Acetaminophen results in increased regulation of macrophage activation] which results in increased positive regulation of inflammatory response], in Liver, Kupffer Cells (PMID 35292334)
- Rotenone inhibits the reaction [Acetaminophen results in increased positive regulation of inflammatory response], in Kidney (PMID 30099449)
- SLC10A1 protein promotes the reaction [Acetaminophen results in increased positive regulation of inflammatory response], in Liver (PMID 39947258)
- Acetaminophen results in increased positive regulation of JNK cascade, in Liver (PMID 25956474, 27562556)
- Acetaminophen results in increased positive regulation of JNK cascade, in Mitochondria, Liver (PMID 33290831)
- [Acetaminophen results in increased positive regulation of JNK cascade] which results in increased chemical synthesis of Peroxynitrous Acid, in Mitochondria, Liver (PMID 33290831)
- [Acetaminophen results in increased positive regulation of JNK cascade] which results in increased chemical synthesis of Superoxides, in Mitochondria, Liver (PMID 33290831)
- Resveratrol inhibits the reaction [Acetaminophen results in increased positive regulation of JNK cascade], in Liver (PMID 25956474)
- Acetaminophen results in increased positive regulation of lipid catabolic process, in Liver (PMID 39947258)
- SLC10A1 protein promotes the reaction [Acetaminophen results in increased positive regulation of lipid catabolic process], in Liver (PMID 39947258)
- Acetaminophen results in increased positive regulation of macrophage chemotaxis, in Liver (PMID 34078832)
- fasudil inhibits the reaction [Acetaminophen results in increased positive regulation of macrophage chemotaxis], in Liver (PMID 34078832)
- Acetaminophen results in increased positive regulation of mitochondrial depolarization, in Liver (PMID 32315716)
- Acetaminophen results in increased positive regulation of mitochondrial electron transport, NADH to ubiquinone, in Liver (PMID 27562556)
- Metformin inhibits the reaction [Acetaminophen results in increased positive regulation of mitochondrial electron transport, NADH to ubiquinone], in Liver (PMID 27562556)
- Acetaminophen results in increased positive regulation of mitochondrial membrane permeability involved in apoptotic process, in Liver (PMID 35292334)
- [Acetaminophen results in increased positive regulation of mitochondrial membrane permeability involved in apoptotic process] which results in decreased protein localization to mitochondrion, in Liver (PMID 35292334)
- [[Acetaminophen results in increased positive regulation of mitochondrial membrane permeability involved in apoptotic process] which results in decreased protein localization to mitochondrion] which affects the localization of AIFM1 protein, in Liver (PMID 35292334)
- [[Acetaminophen results in increased positive regulation of mitochondrial membrane permeability involved in apoptotic process] which results in decreased protein localization to mitochondrion] which affects the localization of DIABLO protein, in Liver (PMID 35292334)
